Reaction: (6S)-5,6,7,8-tetrahydrofolate (MNXM1103936) + 2 H(+) (MNXM1) + ATP (MNXM3) + L-glutamate (MNXM741173) = THF-L-glutamate (MNXM1104336) + ADP (MNXM40333) + phosphate (MNXM9)
Mass and charge balanced.
Compounds:
- (6S)-5,6,7,8-tetrahydrofolate (MNXM1103936; chebi:57453), C19H21N7O6, charge -2, SMILES NC1=NC2=C(N[C@@H](CNC3=CC=C(C(=O)N[C@@H](CCC(=O)[O-])C(=O)[O-])C=C3)CN2)C(=O)N1
- H(+) (MNXM1; mnx:PROTON), H, charge 1, SMILES [H+]
- ATP (MNXM3; chebi:30616), C10H12N5O13P3, charge -4, SMILES NC1=NC=NC2=C1N=CN2[C@@H]1O[C@H](COP(=O)([O-])OP(=O)([O-])OP(=O)([O-])[O-])[C@@H](O)[C@H]1O
- L-glutamate (MNXM741173; chebi:29985), C5H8NO4, charge -1, SMILES [NH3+][C@@H](CCC(=O)[O-])C(=O)[O-]
- THF-L-glutamate (MNXM1104336; keggC:C09332), C24H30N8O9, charge 0, SMILES NC1=NC2=C(N[C@@H](CNC3=CC=C(C(=O)N[C@@H](CCC(=O)N[C@@H](CCC(=O)O)C(=O)O)C(=O)O)C=C3)CN2)C(=O)N1
- ADP (MNXM40333; chebi:456216), C10H12N5O10P2, charge -3, SMILES NC1=NC=NC2=C1N=CN2[C@@H]1O[C@H](COP(=O)([O-])OP(=O)([O-])[O-])[C@@H](O)[C@H]1O
- phosphate (MNXM9; chebi:43474), HO4P, charge -2, SMILES [H]OP(=O)([O-])[O-]

The same reaction in each source database:
- BiGG: ADP C10H12N5O10P2 + H+ + Phosphate + Tetrahydrofolyl Glu 2  C24H27N8O9 = ATP C10H12N5O13P3 + L-Glutamate + 5,6,7,8-Tetrahydrofolate
- BiGG: ADP C10H12N5O10P2 + Phosphate + Tetrahydrofolyl Glu 2  C24H27N8O9 = ATP C10H12N5O13P3 + L-Glutamate + 5,6,7,8-Tetrahydrofolate
- KEGG: ATP + Tetrahydrofolate + L-Glutamate <=> ADP + Orthophosphate + THF-L-glutamate
- ModelSEED: ATP + L-Glutamate + Tetrahydrofolate = ADP + Phosphate + H+ + Tetrahydrofolyl-[Glu](2)
- VMH: ATP + L-glutamate + 5,6,7,8-Tetrahydrofolate => h + ADP + hydrogenphosphate + Tetrahydrofolyl-[Glu](2)

Names: TetrahydrofolateL glutamate gamma ligase ADP forming; Tetrahydrofolate:L-glutamate gamma-ligase (ADP-forming); tetrahydrofolate:L-glutamate gamma-ligase (ADP-forming); RXN-6102.d; RXN-6102.m; tetrahydrofolate synthase
EC numbers: 6.3.2.17 (tetrahydrofolate synthase)
Source identifiers: BiGG THFGLUS, BiGG THFGLUS_1, KEGG R00942, ModelSEED rxn27860, ModelSEED rxn27861, VMH FPGS_tm
MetaNetX MNXR143412
